Automatic matches of the figure's words to Homo sapiens gene names (unchecked): FAS, FADD, NLRP3, CP, PDCD4, MTOR, BAX

Caption: Coxsackievirus B3 (CVB3) manipulates cell apoptosis. CVB3 infection can markedly induce myocardial apoptosis via death receptor–mediated and mitochondrial-mediated signaling pathways. Viral infection induces abnormal expression of Fas antigen in the myocardium and cross-links with FasL of active cells. Activated CTL binds to target cells via Fas/FasL and causes apoptosis. The PI3K and mTOR-signaling pathways participate in the CVB3-induced VMC by mediating the proapoptosis factor Bim, Bax, caspase-9, caspase-3, and viral replication. The inhibition of HDAC activity increases CVB3 replication by enhancing autophagosome formation and ensuing increased myocardial apoptosis. IL-17A mediated cardiomyocyte apoptosis by regulating the Bax/Bcl-2 ratio. miR-133 targets caspase-9 and promotes cardiac cell apoptosis. miR-15 could suppress cell viability and promote CVB3-induced cell apoptosis by modulating the NLRX1-mediated NLRP3 inflammasome. miR-21 alleviates CVB3-induced myocarditis by protecting myocardial apoptosis and repressing PDCD4 expression. CVB3-stimulated cytotoxicity can be inhibited by kinase ERK5, coupled with p38 kinase activity. However, p38 promotes apoptosis through ERK1/2 inhibition indirectly. c-Fos can compose AP-1 with c-jun gene products that regulate the transcription of apoptosis-related genes. Picornavirus protease 2A in CVB3 induced apoptosis through multiple converging pathways. ER-initiated apoptosis was induced by CVB3-infected cardiomyocytes and caused myocardial apoptosis through ER stress by the PERK pathway. CP, which is located within the endoplasmic reticulum Ca2+ binding proteins, can relieve ERS-initiated apoptosis in VCM. CVB3, coxsackievirus B3; CTL, cytotoxic T lymphocytes; ER, endoplasmic reticulum; Bcl-2, B-cell lymphoma 2; Bax, Bcl-2-associated X protein; HDAC, histone deacetylase; NLRP3, NLR family pyrin domain containing 3; PDCD4, programmed cell death 4; ER, endoplasmic reticulum; CP, calumenin protein.
Paper: Advances in cell death mechanisms involved in viral myocarditis. Yang Yang, et al. Front Cardiovasc Med. 2022;9:968752. PMC9395613, F1
Pathway figure: Advances in cell death mechanisms involved in viral myocarditis
